Caption: S-ALI causes endothelial and epithelial cell damage. In sepsis-induced ARDS, endothelial cells secrete inflammatory mediators that disrupt the alveolar-capillary endothelial barrier (ACEB), triggering neutrophil infiltration (NI) and diffuse pulmonary edema (DPE). Meanwhile, macrophage-derived extracellular vesicles induce an increase in endothelial cell ferritin, which, in turn, destroys tight connections and increases the alveolar capillary permeability. In alveolar epithelial cells (AECs), type II AECs are prone to iron apoptosis owing to their abundance of polyunsaturated fatty acids (PUFAs), which reduce surfactant protein B (SP-B) and aggravate hypoxemia. The activation of its Nrf2/PHB2 pathway attenuates mitochondrial damage, promotes type II AEC survival, and prevents progression to ALI in sepsis mice. In addition, uridine can inhibit iron apoptosis in macrophages by activating the Nrf2-signaling pathway
Paper: Ferroptosis in sepsis induced acute lung injury/acute respiratory distress syndrome (ALI/ARDS): a potential therapeutic strategy. Linlin Wang, et al. Front Immunol. 2025 Nov 26;16(NA). PMC12689393, F2
Pathway figure: S-ALI causes endothelial and epithelial cell damage
